Automatic matches of the figure's words to Homo sapiens gene names (unchecked): TYK2, JAK1, STAT1

Caption: Signaling pathways of IFN-α, IFN-β, and cytoplasmic dsRNA. The major known pathways of signaling by cytoplasmic dsRNA and IFN-α/β are shown and are discussed in detail in the text. dsRNA directly activates PKR, IRF-1, and DRAF1. PKR phosphorylates IκB, which in turn leads to the nuclear localization of the transcription factor NF-κB. IRF-1 and NF-κB activate the IFN-β promoter, while DRAF1 can activate IFN-α- and IFN-β-induced genes (ISGs). IFN-β is secreted from cells (dashed arrow) and then binds to IFN receptors, leading to the activation of the signal transduction pathway shown, which itself stimulates the expression of ISGs.
Paper: Antisense RNA: Function and Fate of Duplex RNA in  Cells of Higher Eukaryotes. Madhur Kumar, et al. Microbiol Mol Biol Rev. 1998 Dec;62(4):1415-1434. PMC98951, F2
Pathway figure: Signaling pathways of IFNA, IFNB, and cytoplasmic dsRNA
